Reaction class: C1x-C2a:O2x-*:C1y-C2b; C1y-C2b:O2x-*:C1x+C8y-C2a+C8y
KEGG reaction class RC03238 (atom-type changes at the reaction centre, the different atoms and the matched atoms)

Substrate-product pairs:
  Styrene / (S)-2-Phenyloxirane

Reactions:
  Styrene + FADH2 + Oxygen <=> (S)-2-Phenyloxirane + FAD + H2O (R05488)

Pathways:
  Styrene degradation (rn00643)
  Metabolic pathways (rn01100)
  Microbial metabolism in diverse environments (rn01120)

Orthologs:
  styrene monooxygenase [EC:1.14.14.11] (K14481)
  styrene monooxygenase reductase component [EC:1.5.1.-] (K14482)
